D-xylose degradation I

5 reactions in ModelSEED biochemistry, ordered through shared intermediates.

1. D-xylose aldose-ketose-isomerase (rxn01044): Xylose <=> D-Lyxulose. EC 5.3.1.5; dG'0 0.9 +/- 0.2 kcal/mol (openTECR)
2. ATP:D-xylulose 5-phosphotransferase (rxn01199): ATP + D-Lyxulose <=> ADP + H+ + D-Xylulose5-phosphate. EC 2.7.1.17; dG'0 -5.0 +/- 0.7 kcal/mol (eQuilibrator)
3. D-xylose aldose-ketose-isomerase (rxn15191): alpha-D-Xylose <=> D-Lyxulose. EC 5.3.1.5; dG'0 1.0 +/- 0.3 kcal/mol (openTECR)
4. D-xylose aldose-ketose-isomerase (rxn15192): beta-D-Xylose <=> D-Lyxulose. EC 5.3.1.5; dG'0 1.0 +/- 0.3 kcal/mol (openTECR)
5. D-xylose isomerase (rxn27445): D-Xylose <=> D-Lyxulose. EC 5.3.1.5

Classes: Xylose Degradation; Sugar Alcohol Degradation; Sugar Degradation; Sugar Derivative Degradation; Carbohydrate Degradation; Secondary Metabolite Degradation; Degradation/Utilization/Assimilation

Contained in: superpathway of glucose and xylose degradation; superpathway of pentose and pentitol degradation